Pathway: CDP-diacylglycerol biosynthesis
Organism: Danio rerio (Zebrafish) (Brachydanio rerio)

Class: Phospholipid metabolism

Sub-pathway: CDP-diacylglycerol from sn-glycerol 3-phosphate
Step 1 of 3: Glycerol-3-phosphate acyltransferase 3-like, gene agpat9l, UniProt A3KGT9, EC 2.3.1.15, 2.3.1.51
  sn-glycerol 3-phosphate + an acyl-CoA = a 1-acyl-sn-glycero-3-phosphate + CoA [RHEA:15325]
  a 1-acyl-sn-glycero-3-phosphate + an acyl-CoA = a 1,2-diacyl-sn-glycero-3-phosphate + CoA [RHEA:19709]
  Location: Endoplasmic reticulum membrane; Multi-pass membrane protein
Step 1 of 3: Glycerol-3-phosphate acyltransferase 3, gene gpat3, UniProt Q6DG38, EC 2.3.1.15, 2.3.1.51
  sn-glycerol 3-phosphate + an acyl-CoA => a 1-acyl-sn-glycero-3-phosphate + CoA [RHEA:15325]
  a 1-acyl-sn-glycero-3-phosphate + an acyl-CoA => a 1,2-diacyl-sn-glycero-3-phosphate + CoA [RHEA:19709]
  dodecanoyl-CoA + sn-glycerol 3-phosphate => 1-dodecanoyl-sn-glycerol 3-phosphate + CoA [RHEA:35727]
  sn-glycerol 3-phosphate + hexadecanoyl-CoA => 1-hexadecanoyl-sn-glycero-3-phosphate + CoA [RHEA:35723]
  sn-glycerol 3-phosphate + (9Z)-octadecenoyl-CoA => 1-(9Z-octadecenoyl)-sn-glycero-3-phosphate + CoA [RHEA:37199]
  (9Z,12Z)-octadecadienoyl-CoA + sn-glycerol 3-phosphate => 1-(9Z,12Z)-octadecadienoyl-sn-glycero-3-phosphate + CoA [RHEA:37203]
  1-tetradecanoyl-sn-glycerol 3-phosphate + (9Z)-octadecenoyl-CoA => 1-tetradecanoyl-2-(9Z)-octadecenoyl-sn-glycero-3-phosphate + CoA [RHEA:37187]
  1-hexadecanoyl-sn-glycero-3-phosphate + (9Z)-octadecenoyl-CoA => 1-hexadecanoyl-2-(9Z-octadecenoyl)-sn-glycero-3-phosphate + CoA [RHEA:33187]
  1-(9Z-octadecenoyl)-sn-glycero-3-phosphate + (9Z)-octadecenoyl-CoA => 1,2-di-(9Z-octadecenoyl)-sn-glycero-3-phosphate + CoA [RHEA:37131]
  1-(6Z,9Z,12Z-octadecatrienoyl)-sn-glycero-3-phosphate + (9Z)-octadecenoyl-CoA => (6Z,9Z,12Z)-octadecatrienoyl-2-(9Z)-octadecenoyl-sn-glycero-3-phosphate + CoA [RHEA:37179]
  1-(9Z,12Z,15Z)-octadecatrienoyl-sn-glycero-3-phosphate + (9Z)-octadecenoyl-CoA => 1-(9Z,12Z,15Z)-octadecatrienoyl-2-(9Z)-octadecenoyl-sn-glycero-3-phosphate + CoA [RHEA:37139]
  1-(9Z-octadecenoyl)-sn-glycero-3-phosphate + tetradecanoyl-CoA => 1-(9Z)-octadecenoyl-2-tetradecanoyl-sn-glycero-3-phosphate + CoA [RHEA:37171]
  1-(9Z-octadecenoyl)-sn-glycero-3-phosphate + hexadecanoyl-CoA => 1-(9Z)-octadecenoyl-2-hexadecanoyl-sn-glycero-3-phosphate + CoA [RHEA:37143]
  1-(9Z-octadecenoyl)-sn-glycero-3-phosphate + octadecanoyl-CoA => 1-(9Z-octadecenoyl)-2-octadecanoyl-sn-glycero-3-phosphate + CoA [RHEA:37147]
  1-(9Z-octadecenoyl)-sn-glycero-3-phosphate + (9Z,12Z)-octadecadienoyl-CoA => 1-(9Z)-octadecenoyl-2-(9Z,12Z)-octadecadienoyl-sn-glycero-3-phosphate + CoA [RHEA:37159]
  1-(5Z,8Z,11Z,14Z-eicosatetraenoyl)-sn-glycero-3-phosphate + (9Z)-octadecenoyl-CoA => 1-(5Z,8Z,11Z,14Z)-eicosatetraenoyl-2-(9Z)-octadecenoyl-sn-glycero-3-phosphate + CoA [RHEA:37455]
  Location: Endoplasmic reticulum membrane; Multi-pass membrane protein
Step 2 of 3: Lysocardiolipin acyltransferase 1, gene lclat1, UniProt Q6NYV8, EC 2.3.1.-, 2.3.1.51
  a 1-acyl-sn-glycero-3-phosphate + an acyl-CoA => a 1,2-diacyl-sn-glycero-3-phosphate + CoA [RHEA:19709]
  a 1-acyl-sn-glycero-3-phospho-(1D-myo-inositol) + an acyl-CoA => a 1,2-diacyl-sn-glycero-3-phospho-(1D-myo-inositol) + CoA [RHEA:33195]
  1-acyl-sn-glycero-3-phospho-(1'-sn-glycerol) + an acyl-CoA => a 1,2-diacyl-sn-glycero-3-phospho-(1'-sn-glycerol) + CoA [RHEA:33203]
  1-hexadecanoyl-sn-glycero-3-phosphate + (9Z)-octadecenoyl-CoA => 1-hexadecanoyl-2-(9Z-octadecenoyl)-sn-glycero-3-phosphate + CoA [RHEA:33187]
  1-(9Z-octadecenoyl)-sn-glycero-3-phosphate + (9Z)-octadecenoyl-CoA => 1,2-di-(9Z-octadecenoyl)-sn-glycero-3-phosphate + CoA [RHEA:37131]
  1-(9Z,12Z)-octadecadienoyl-sn-glycero-3-phosphate + (9Z)-octadecenoyl-CoA => 1-(9Z,12Z)-octadecadienoyl-2-(9Z)-octadecenoyl-sn-glycero-3-phosphate + CoA [RHEA:37135]
  1-(9Z,12Z,15Z)-octadecatrienoyl-sn-glycero-3-phosphate + (9Z)-octadecenoyl-CoA => 1-(9Z,12Z,15Z)-octadecatrienoyl-2-(9Z)-octadecenoyl-sn-glycero-3-phosphate + CoA [RHEA:37139]
  1-(9Z-octadecenoyl)-sn-glycero-3-phosphate + hexadecanoyl-CoA => 1-(9Z)-octadecenoyl-2-hexadecanoyl-sn-glycero-3-phosphate + CoA [RHEA:37143]
  1-(9Z-octadecenoyl)-sn-glycero-3-phosphate + octadecanoyl-CoA => 1-(9Z-octadecenoyl)-2-octadecanoyl-sn-glycero-3-phosphate + CoA [RHEA:37147]
  1-acyl-sn-glycero-3-phospho-(1'-sn-glycerol) + (9Z)-octadecenoyl-CoA => 1-acyl-2-(9Z-octadecenoyl)-sn-glycero-3-phospho-(1'-sn-glycerol) + CoA [RHEA:37619]
  a 1-acyl-sn-glycero-3-phospho-(1D-myo-inositol) + (9Z)-octadecenoyl-CoA => a 1-acyl-2-(9Z-octadecenoyl)-sn-glycero-3-phospho-(1D-myo-inositol) + CoA [RHEA:37623]
  1-hexadecanoyl-sn-glycero-3-phospho-(1D-myo-inositol) + hexadecanoyl-CoA => 1,2-dihexadecanoyl-sn-glycero-3-phospho-(1D-myo-inositol) + CoA [RHEA:35871]
  1-hexadecanoyl-sn-glycero-3-phospho-(1D-myo-inositol) + octadecanoyl-CoA => 1-hexadecanoyl-2-octadecanoyl-sn-glycero-3-phospho-(1D-myo-inositol) + CoA [RHEA:35875]
  1-hexadecanoyl-sn-glycero-3-phospho-(1D-myo-inositol) + (9Z)-octadecenoyl-CoA => 1-hexadecanoyl-2-(9Z-octadecenoyl)-sn-glycero-3-phospho-(1D-myo-inositol) + CoA [RHEA:35879]
  1-hexadecanoyl-sn-glycero-3-phospho-(1D-myo-inositol) + (9Z,12Z)-octadecadienoyl-CoA => 1-hexadecanoyl-2-(9Z,12Z-octadecadienoyl)-sn-glycero-3-phospho-(1D-myo-inositol) + CoA [RHEA:35883]
  1-hexadecanoyl-sn-glycero-3-phospho-(1D-myo-inositol) + (5Z,8Z,11Z,14Z)-eicosatetraenoyl-CoA => 1-hexadecanoyl-2-(5Z,8Z,11Z,14Z-eicosatetraenoyl)-sn-glycero-3-phospho-D-myo-inositol + CoA [RHEA:35867]
  1-hexadecanoyl-sn-glycero-3-phospho-(1'-sn-glycerol) + hexadecanoyl-CoA => 1,2-dihexadecanoyl-sn-glycero-3-phospho-(1'-sn-glycerol) + CoA [RHEA:35851]
  1-hexadecanoyl-sn-glycero-3-phospho-(1'-sn-glycerol) + octadecanoyl-CoA => 1-hexadecanoyl-2-octadecanoyl-sn-glycero-3-phospho-(1'-sn-glycerol) + CoA [RHEA:35887]
  1-hexadecanoyl-sn-glycero-3-phospho-(1'-sn-glycerol) + (9Z)-octadecenoyl-CoA => 1-hexadecanoyl-2-(9Z-octadecenoyl)-sn-glycero-3-phospho-(1'-sn-glycerol) + CoA [RHEA:35891]
  1-hexadecanoyl-sn-glycero-3-phospho-(1'-sn-glycerol) + (9Z,12Z)-octadecadienoyl-CoA => 1-hexadecanoyl-2-(9Z,12Z-octadecadienoyl)-sn-glycero-3-phospho-(1'-sn-glycerol) + CoA [RHEA:35895]
  1-tetradecanoyl-sn-glycero-3-phospho-(1'-sn-glycerol) + (9Z)-octadecenoyl-CoA => 1-tetradecanoyl-2-(9Z-octadecenoyl)-sn-glycero-3-phospho-(1'-sn-glycerol) + CoA [RHEA:37643]
  1-octadecanoyl-sn-glycero-3-phospho-(1'-sn-glycerol) + (9Z)-octadecenoyl-CoA => 1-octadecanoyl-2-(9Z-octadecenoyl)-sn-glycero-3-phospho-(1'-sn-glycerol) + CoA [RHEA:37647]
  1-(9Z-octadecenoyl)-sn-glycero-3-phospho-(1'-sn-glycerol) + (9Z)-octadecenoyl-CoA => 1,2-di-(9Z-octadecenoyl)-sn-glycero-3-phospho-(1'-sn-glycerol) + CoA [RHEA:37651]
  1-hexadecanoyl-sn-glycero-3-phospho-(1D-myo-inositol) + dodecanoyl-CoA => 1-hexadecanoyl-2-dodecanoyl-sn-glycero-3-phospho-(1D-myo-inositol) + CoA [RHEA:37639]
  1',3'-bis-[1-acyl-sn-glycero-3-phospho]-glycerol + (9Z)-octadecenoyl-CoA => 1'-[1-acyl-2-(9Z)-octadecenoyl-sn-glycero-3-phospho],3'-[1-acyl,2-hydroxy-sn-glycero-3-phospho]-glycerol + CoA [RHEA:37615]
  1'-[1,2-diacyl-sn-glycero-3-phospho],3'-[1-acyl-sn-glycero-3-phospho]-glycerol + (9Z)-octadecenoyl-CoA => 1'-[1,2-diacyl-sn-glycero-3-phospho],3'-[1-acyl,2-(9Z)-octadecenoyl-sn-glycero-3-phospho]-glycerol + CoA [RHEA:37611]
  1'-[1,2-diacyl-sn-glycero-3-phospho],3'-[1-acyl-sn-glycero-3-phospho]-glycerol + (9Z,12Z)-octadecadienoyl-CoA => 1'-[1,2-diacyl-sn-glycero-3-phospho],3'-[1-acyl,2-(9Z,12Z)-octadecadienoyl-sn-glycero-3-phospho]-glycerol + CoA [RHEA:37675]
  1'-[1,2-diacyl-sn-glycero-3-phospho],3'-[1-acyl-sn-glycero-3-phospho]-glycerol + dodecanoyl-CoA => 1'-[1,2-diacyl-sn-glycero-3-phospho],3'-[1-acyl,2-dodecanoyl-sn-glycero-3-phospho]-glycerol + CoA [RHEA:37679]
  1',3'-bis-[1-acyl-sn-glycero-3-phospho]-glycerol + dodecanoyl-CoA => 1'-[1-acyl-2-dodecanoyl-sn-glycero-3-phospho],3'-[1-acyl,2-hydroxy-sn-glycero-3-phospho]-glycerol + CoA [RHEA:37683]
  a 1-acyl-sn-glycero-3-phosphate + (9Z)-octadecenoyl-CoA => a 1-acyl-2-(9Z-octadecenoyl)-sn-glycero-3-phosphate + CoA [RHEA:37427]
  1',3'-bis-[1-acyl-sn-glycero-3-phospho]-glycerol + (9Z,12Z)-octadecadienoyl-CoA => 1'-[1-acyl-2-(9Z,12Z)-octadecadienoyl-sn-glycero-3-phospho],3'-[1-acyl,2-hydroxy-sn-glycero-3-phospho]-glycerol + CoA [RHEA:37687]
  1',3'-bis-[1-acyl-sn-glycero-3-phospho]-glycerol + hexadecanoyl-CoA => 1'-[1-acyl-2-hexadecanoyl-sn-glycero-3-phospho],3'-[1-acyl,2-hydroxy-sn-glycero-3-phospho]-glycerol + CoA [RHEA:37691]
  1',3'-bis-[1-acyl-sn-glycero-3-phospho]-glycerol + octadecanoyl-CoA => 1'-[1-acyl-2-octadecanoyl-sn-glycero-3-phospho],3'-[1-acyl,2-hydroxy-sn-glycero-3-phospho]-glycerol + CoA [RHEA:37695]
  1'-[1,2-diacyl-sn-glycero-3-phospho],3'-[1-acyl-sn-glycero-3-phospho]-glycerol + octanoyl-CoA => 1'-[1,2-diacyl-sn-glycero-3-phospho],3'-[1-acyl,2-octanoyl-sn-glycero-3-phospho]-glycerol + CoA [RHEA:38623]
  1',3'-bis-[1-acyl-sn-glycero-3-phospho]-glycerol + octanoyl-CoA => 1'-[1-acyl-2-octanoyl-sn-glycero-3-phospho],3'-[1-acyl,2-hydroxy-sn-glycero-3-phospho]-glycerol + CoA [RHEA:38627]
  1'-[1,2-diacyl-sn-glycero-3-phospho],3'-[1-acyl-sn-glycero-3-phospho]-glycerol + hexadecanoyl-CoA => 1'-[1,2-diacyl-sn-glycero-3-phospho],3'-[1-acyl,2-hexadecanoyl-sn-glycero-3-phospho]-glycerol + CoA [RHEA:38631]
  1'-[1,2-diacyl-sn-glycero-3-phospho],3'-[1-acyl-sn-glycero-3-phospho]-glycerol + (5Z,8Z,11Z,14Z)-eicosatetraenoyl-CoA => 1'-[1,2-diacyl-sn-glycero-3-phospho],3'-[1-acyl,2-(5Z,8Z,11Z,14Z)-eicosatetraenoyl-sn-glycero-3-phospho]-glycerol + CoA [RHEA:38635]
  1',3'-bis-[1-acyl-sn-glycero-3-phospho]-glycerol + (5Z,8Z,11Z,14Z)-eicosatetraenoyl-CoA => 1'-[1-acyl-2-(5Z,8Z,11Z,14Z)-eicosatetraenoyl-sn-glycero-3-phospho],3'-[1-acyl,2-hydroxy-sn-glycero-3-phospho]-glycerol + CoA [RHEA:38639]
  a 1-acyl-sn-glycero-3-phospho-(1D-myo-inositol) + octadecanoyl-CoA => a 1-acyl-2-octadecanoyl-sn-glycero-3-phospho-(1D-myo-inositol) + CoA [RHEA:43960]
  a 2-acyl-sn-glycero-3-phospho-D-myo-inositol + octadecanoyl-CoA => 1-octadecanoyl-2-acyl-sn-glycero-3-phospho-1D-myo-inositol + CoA [RHEA:43964]
  Location: Endoplasmic reticulum membrane; Multi-pass membrane protein
Step 3 of 3: Phosphatidate cytidylyltransferase, mitochondrial, gene tamm41, UniProt Q3B7H2, EC 2.7.7.41
  a 1,2-diacyl-sn-glycero-3-phosphate + CTP + H(+) => a CDP-1,2-diacyl-sn-glycerol + diphosphate [RHEA:16229]
  Cofactors: Mg(2+)
  Location: Mitochondrion inner membrane; Peripheral membrane protein; Matrix side
  Function: Catalyzes the conversion of phosphatidic acid (PA) to CDP-diacylglycerol (CDP-DAG), an essential intermediate in the synthesis of phosphatidylglycerol, cardiolipin and phosphatidylinositol.
  Evidence for the pathway: by similarity
